EC 3.4.22.B65: cathepsin P (BRENDA)
Reaction: Hydrolysis of proteins with restricted preference for substrates containing hydrophobic amino acids. Efficiently cleaves -Glu-Ile-Phe-/-Val-Phe-Lys-Gln-. Involved in the processing of endoplasmic proteins
Class: Hydrolases > Acting on peptide bonds (peptidases) > Cysteine endopeptidases

Protein:
- Rattus norvegicus [Hassanein 2007]
- Ctsj (Q9R014); Mus musculus [Puzer 2005, Sol-Church 2000, Mason 2004, Hassanein 2009]

Substrates and products:
- no substrates: Z-Phe-Arg-NHMec, Z-Arg-Arg-NHMec, Arg-NHMec, Bz-Phe-Val-Arg-NHMec, succinyl-Ala-Ala-Phe-NHMec, Z-Val-Ala-Asp-NHMec, bradykinin, somatostatin, Fmoc-Tyr-Ala-OH, Z-Gly-Gly-OH, Z-Leu-Tyr-OH, Dnp-Pro-Leu-Gly-Leu-Trp-Ala-D-Arg-NH2, Mca-Pro-Leu-Ala-Gln-Ala-Val-Dpa-Arg-Ser-Ser-Ser-Arg-NH2 or Dnp-Pro-cyclohexyl-Ala-Gly-Cys(Me)-His-Ala-Lys(Nma)NH2; Mus musculus [Mason 2004]
- peptides with hydrophobic residues such as Phe, Met, and Leu in the P1 position are preferred substrates of cathepsin P. Substrates with negatively charged amino acids such as Glu, polar uncharged amino acids such as Asn, Gln, Ser, and Thr, and positively charged amino acids such as Arg, Lys, and His in this position are poorly hydrolyzed by cathepsin P due to either reduced kcat or increased Km, or both; Mus musculus [Puzer 2005]
- 7-(methoxycoumarin-4-yl)acetyl-Pro-Leu-Gly-Leu-Dap(Dnp)-Ala-Arg-NH2 + H2O -> 7-(methoxycoumarin-4-yl)acetyl-Pro-Leu-Gly + Leu-Dap(Dnp)-Ala-Arg-NH2; Mus musculus, Rattus norvegicus [Mason 2004, Hassanein 2007]
- azocasein + H2O -> ?; Mus musculus [Mason 2004]
- calreticulin + H2O -> ? (endoplasmic reticulum protein substrate identified by incubation of recombinant enzyme with rat choriocarcinoma cell proteins; product: protein is processed from the C-terminus, with removal of the KDEL endoplasmic reticulum retention signal. Cathepsin L co-localizes with calreticulin in rat choriocarcinoma cell); Mus musculus [Hassanein 2009]
- Gp96 protein + H2O -> ? (endoplasmic reticulum protein substrate identified by incubation of recombinant enzyme with rat choriocarcinoma cell proteins; product: protein is sequentially processed by cathepsin P at 2 sites towards the C-terminus of the protein, with removal of the KDEL endoplasmic reticulum retention signal. Cathepsin L co-localizes with gp96 in rat choriocarcinoma cell); Mus musculus [Hassanein 2009]
- o-aminobenzoic acid-ALRSSKQ-N-(2,4-dinitrophenyl)ethylenediamine + H2O -> o-aminobenzoic acid-ALR + SSKQ-N-(2,4-dinitrophenyl)ethylenediamine; Mus musculus [Puzer 2005]
- o-aminobenzoic acid-EIFVFKQ-N-(2,4-dinitrophenyl)ethylenediamine + H2O -> o-aminobenzoic acid-EIF + VFKQ-N-(2,4-dinitrophenyl)ethylenediamine (ideal substrate constructed after analysis of substrate preferences. In contrast to most substrates, hydrolysis is not stimulated by addition of salts); Mus musculus [Puzer 2005]
- o-aminobenzoic acid-ELRSSKQ-N-(2,4-dinitrophenyl)ethylenediamine + H2O -> o-aminobenzoic acid-ELR + SSKQ-N-(2,4-dinitrophenyl)ethylenediamine; Mus musculus [Puzer 2005]
- o-aminobenzoic acid-FLRSSKQ-N-(2,4-dinitrophenyl)ethylenediamine + H2O -> o-aminobenzoic acid-FLR + SSKQ-N-(2,4-dinitrophenyl)ethylenediamine; Mus musculus [Puzer 2005]
- o-aminobenzoic acid-HLRSSKQ-N-(2,4-dinitrophenyl)ethylenediamine + H2O -> o-aminobenzoic acid-HLR + SSKQ-N-(2,4-dinitrophenyl)ethylenediamine; Mus musculus [Puzer 2005]
- o-aminobenzoic acid-ILRSSKQ-N-(2,4-dinitrophenyl)ethylenediamine + H2O -> o-aminobenzoic acid-ILR + SSKQ-N-(2,4-dinitrophenyl)ethylenediamine; Mus musculus [Puzer 2005]
- o-aminobenzoic acid-KARSSKQ-N-(2,4-dinitrophenyl)ethylenediamine + H2O -> o-aminobenzoic acid-KAR + SSKQ-N-(2,4-dinitrophenyl)ethylenediamine; Mus musculus [Puzer 2005]
- o-aminobenzoic acid-KFRSSKQ-N-(2,4-dinitrophenyl)ethylenediamine + H2O -> o-aminobenzoic acid-KFR + SSKQ-N-(2,4-dinitrophenyl)ethylenediamine; Mus musculus [Puzer 2005]
- o-aminobenzoic acid-KIRSSKQ-N-(2,4-dinitrophenyl)ethylenediamine + H2O -> o-aminobenzoic acid-KIR + SSKQ-N-(2,4-dinitrophenyl)ethylenediamine; Mus musculus [Puzer 2005]
- o-aminobenzoic acid-KLASSKQ-N-(2,4-dinitrophenyl)ethylenediamine + H2O -> o-aminobenzoic acid-KLA + SSKQ-N-(2,4-dinitrophenyl)ethylenediamine; Mus musculus [Puzer 2005]
- o-aminobenzoic acid-KLFSSKQ-N-(2,4-dinitrophenyl)ethylenediamine + H2O -> o-aminobenzoic acid-KLF + SSKQ-N-(2,4-dinitrophenyl)ethylenediamine; Mus musculus [Puzer 2005]
- o-aminobenzoic acid-KLISSKQ-N-(2,4-dinitrophenyl)ethylenediamine + H2O -> o-aminobenzoic acid-KLI + SSKQ-N-(2,4-dinitrophenyl)ethylenediamine + o-aminobenzoic acid-KLIS + SKQ-N-(2,4-dinitrophenyl)ethylenediamine (product: preferential hydrolysis at the Ser-Ser bond); Mus musculus [Puzer 2005]
- o-aminobenzoic acid-KLKSSKQ-N-(2,4-dinitrophenyl)ethylenediamine + H2O -> o-aminobenzoic acid-KLK + SSKQ-N-(2,4-dinitrophenyl)ethylenediamine; Mus musculus [Puzer 2005]
- o-aminobenzoic acid-KLLSSKQ-N-(2,4-dinitrophenyl)ethylenediamine + H2O -> o-aminobenzoic acid-KLL + SSKQ-N-(2,4-dinitrophenyl)ethylenediamine; Mus musculus [Puzer 2005]
- o-aminobenzoic acid-KLMSSKQ-N-(2,4-dinitrophenyl)ethylenediamine + H2O -> o-aminobenzoic acid-KLM + SSKQ-N-(2,4-dinitrophenyl)ethylenediamine; Mus musculus [Puzer 2005]
- o-aminobenzoic acid-KLQSSKQ-N-(2,4-dinitrophenyl)ethylenediamine + H2O -> o-aminobenzoic acid-KLQ + SSKQ-N-(2,4-dinitrophenyl)ethylenediamine; Mus musculus [Puzer 2005]
- o-aminobenzoic acid-KLRESKQ-N-(2,4-dinitrophenyl)ethylenediamine + H2O -> o-aminobenzoic acid-KLR + ESKQ-N-(2,4-dinitrophenyl)ethylenediamine; Mus musculus [Puzer 2005]
- o-aminobenzoic acid-KLRfSKQ-N-(2,4-dinitrophenyl)ethylenediamine + H2O -> o-aminobenzoic acid-KLR + fSKQ-N-(2,4-dinitrophenyl)ethylenediamine; Mus musculus [Puzer 2005]
- o-aminobenzoic acid-KLRGSKQ-N-(2,4-dinitrophenyl)ethylenediamine + H2O -> o-aminobenzoic acid-KLR + GSKQ-N-(2,4-dinitrophenyl)ethylenediamine; Mus musculus [Puzer 2005]
- o-aminobenzoic acid-KLRHSKQ-N-(2,4-dinitrophenyl)ethylenediamine + H2O -> o-aminobenzoic acid-KLR + HSKQ-N-(2,4-dinitrophenyl)ethylenediamine; Mus musculus [Puzer 2005]
- o-aminobenzoic acid-KLRISKQ-N-(2,4-dinitrophenyl)ethylenediamine + H2O -> o-aminobenzoic acid-KLR + ISKQ-N-(2,4-dinitrophenyl)ethylenediamine + o-aminobenzoic acid-KLRIS + KQ-N-(2,4-dinitrophenyl)ethylenediamine (product: 30% cleavage at Arg-Ile bond, 70% cleavage at Ser-Lys bond); Mus musculus [Puzer 2005]
- o-aminobenzoic acid-KLRLSKQ-N-(2,4-dinitrophenyl)ethylenediamine + H2O -> o-aminobenzoic acid-KLR + LSKQ-N-(2,4-dinitrophenyl)ethylenediamine; Mus musculus [Puzer 2005]
- o-aminobenzoic acid-KLRNSKQ-N-(2,4-dinitrophenyl)ethylenediamine + H2O -> o-aminobenzoic acid-KLR + NSKQ-N-(2,4-dinitrophenyl)ethylenediamine; Mus musculus [Puzer 2005]
- o-aminobenzoic acid-KLRQSKQ-N-(2,4-dinitrophenyl)ethylenediamine + H2O -> o-aminobenzoic acid-KLR + QSKQ-N-(2,4-dinitrophenyl)ethylenediamine; Mus musculus [Puzer 2005]
- o-aminobenzoic acid-KLRRSKQ-N-(2,4-dinitrophenyl)ethylenediamine + H2O -> o-aminobenzoic acid-KLR + RSKQ-N-(2,4-dinitrophenyl)ethylenediamine; Mus musculus [Puzer 2005]
- o-aminobenzoic acid-KLRSSKQ-N-(2,4-dinitrophenyl)ethylenediamine + H2O -> o-aminobenzoic acid-KLR + SSKQ-N-(2,4-dinitrophenyl)ethylenediamine; Mus musculus [Puzer 2005]
- o-aminobenzoic acid-KLRVSKQ-N-(2,4-dinitrophenyl)ethylenediamine + H2O -> o-aminobenzoic acid-KLR + VSKQ-N-(2,4-dinitrophenyl)ethylenediamine; Mus musculus [Puzer 2005]
- o-aminobenzoic acid-KLTSSKQ-N-(2,4-dinitrophenyl)ethylenediamine + H2O -> o-aminobenzoic acid-KLT + SSKQ-N-(2,4-dinitrophenyl)ethylenediamine; Mus musculus [Puzer 2005]
- o-aminobenzoic acid-KLYSSKQ-N-(2,4-dinitrophenyl)ethylenediamine + H2O -> o-aminobenzoic acid-KLY + SSKQ-N-(2,4-dinitrophenyl)ethylenediamine; Mus musculus [Puzer 2005]
- o-aminobenzoic acid-KMRSSKQ-N-(2,4-dinitrophenyl)ethylenediamine + H2O -> o-aminobenzoic acid-KMR + SSKQ-N-(2,4-dinitrophenyl)ethylenediamine; Mus musculus [Puzer 2005]
- o-aminobenzoic acid-KNLRSSKQ-(N-(2,4-dinitrophenyl)ethylenediamine) + H2O -> ?; Mus musculus [Puzer 2005]
- o-aminobenzoic acid-KQRSSKQ-N-(2,4-dinitrophenyl)ethylenediamine + H2O -> o-aminobenzoic acid-KQR + SSKQ-N-(2,4-dinitrophenyl)ethylenediamine; Mus musculus [Puzer 2005]
- o-aminobenzoic acid-KRRSSKQ-N-(2,4-dinitrophenyl)ethylenediamine + H2O -> o-aminobenzoic acid-KRR + SSKQ-N-(2,4-dinitrophenyl)ethylenediamine; Mus musculus [Puzer 2005]
- o-aminobenzoic acid-KTRSSKQ-N-(2,4-dinitrophenyl)ethylenediamine + H2O -> o-aminobenzoic acid-KTR + SSKQ-N-(2,4-dinitrophenyl)ethylenediamine; Mus musculus [Puzer 2005]
- o-aminobenzoic acid-KVRSSKQ-N-(2,4-dinitrophenyl)ethylenediamine + H2O -> o-aminobenzoic acid-KVR + SSKQ-N-(2,4-dinitrophenyl)ethylenediamine; Mus musculus [Puzer 2005]
- o-aminobenzoic acid-KYRSSKQ-N-(2,4-dinitrophenyl)ethylenediamine + H2O -> o-aminobenzoic acid-KYR + SSKQ-N-(2,4-dinitrophenyl)ethylenediamine; Mus musculus [Puzer 2005]
- o-aminobenzoic acid-LLRSSKQ-N-(2,4-dinitrophenyl)ethylenediamine + H2O -> o-aminobenzoic acid-LLR + SSKQ-N-(2,4-dinitrophenyl)ethylenediamine; Mus musculus [Puzer 2005]
- o-aminobenzoic acid-NLRSSKQ-N-(2,4-dinitrophenyl)ethylenediamine + H2O -> o-aminobenzoic acid-NLR + SSKQ-N-(2,4-dinitrophenyl)ethylenediamine; Mus musculus [Puzer 2005]
- o-aminobenzoic acid-RLRSSKQ-N-(2,4-dinitrophenyl)ethylenediamine + H2O -> o-aminobenzoic acid-RLR + SSKQ-N-(2,4-dinitrophenyl)ethylenediamine; Mus musculus [Puzer 2005]
- o-aminobenzoic acid-VLRSSKQ-N-(2,4-dinitrophenyl)ethylenediamine + H2O -> o-aminobenzoic acid-VLR + SSKQ-N-(2,4-dinitrophenyl)ethylenediamine; Mus musculus [Puzer 2005]
- transferrin + H2O -> ?; Mus musculus [Mason 2004]

Activators (+):
- dithiothreitol (activation); Mus musculus [Mason 2004]
- hyaluronate; Mus musculus [Mason 2004]
- Na2SO4; Mus musculus [Mason 2004]
- Na2SO4 (in presence of 2 M Na2SO4, activity of cathepsin P is almost 100fold higher than in the absence of the salt. Variation of the Na2SO4 concentration from 0 to 2.5 M does not affect the cathepsin P secondary structure, the salt effect is more likely restricted to effects on more subtle interactions between the substrate and surface amino acids of the enzyme); Mus musculus [Puzer 2005]
- NaBr (1-2.5 M, up to 5fold increase in activity); Mus musculus [Puzer 2005]
- NaCl (1-2.5 M, up to 5fold increase in activity); Mus musculus [Puzer 2005]
- NaH2PO4 (1-2.5 M, up to 5fold increase in activity); Mus musculus [Puzer 2005]
- Sodium acetate (1-2.5 M, up to 5fold increase in activity); Mus musculus [Puzer 2005]
- Sodium citrate (1-2.5 M, up to 5fold increase in activity); Mus musculus [Puzer 2005]

Inhibitors (-):
- biotin-(6-hexanamido-hexanoate)2-Tyr-Ala-CHN2; Mus musculus [Mason 2004]
- E-64; Mus musculus [Mason 2004]
- NaI; Mus musculus [Puzer 2005]

Ki:
- 0.002 mM for E-64 (37°C, presence of 1.5 M NaSO4); Mus musculus [Mason 2004]

KM:
- 0.00044 mM for o-aminobenzoic acid-KYRSSKQ-N-(2,4-dinitrophenyl)ethylenediamine (37°C, pH 6.5); Mus musculus [Puzer 2005]
- 0.0014 mM for o-aminobenzoic acid-KLMSSKQ-N-(2,4-dinitrophenyl)ethylenediamine (37°C, pH 6.5); Mus musculus [Puzer 2005]
- 0.0014 mM for o-aminobenzoic acid-KLRVSKQ-N-(2,4-dinitrophenyl)ethylenediamine (37°C, pH 6.5); Mus musculus [Puzer 2005]
- 0.0015 mM for o-aminobenzoic acid-KLFSSKQ-N-(2,4-dinitrophenyl)ethylenediamine (37°C, pH 6.5); Mus musculus [Puzer 2005]
- 0.0015 mM for o-aminobenzoic acid-KLLSSKQ-N-(2,4-dinitrophenyl)ethylenediamine (37°C, pH 6.5); Mus musculus [Puzer 2005]
- 0.002 mM for o-aminobenzoic acid-KLTSSKQ-N-(2,4-dinitrophenyl)ethylenediamine (37°C, pH 6.5); Mus musculus [Puzer 2005]
- 0.0029 mM for o-aminobenzoic acid-KLQSSKQ-N-(2,4-dinitrophenyl)ethylenediamine (37°C, pH 6.5); Mus musculus [Puzer 2005]
- 0.0034 mM for o-aminobenzoic acid-KLASSKQ-N-(2,4-dinitrophenyl)ethylenediamine (37°C, pH 6.5); Mus musculus [Puzer 2005]
- 0.0038 mM for o-aminobenzoic acid-KLYSSKQ-N-(2,4-dinitrophenyl)ethylenediamine (37°C, pH 6.5); Mus musculus [Puzer 2005]
- 0.004 mM for o-aminobenzoic acid-KFRSSKQ-N-(2,4-dinitrophenyl)ethylenediamine (37°C, pH 6.5); Mus musculus [Puzer 2005]
- 0.004 mM for o-aminobenzoic acid-KLRSSKQ-N-(2,4-dinitrophenyl)ethylenediamine (37°C, pH 6.5, presence of 2.5 M Na2SO4); Mus musculus [Puzer 2005]
- 0.004 mM for o-aminobenzoic acid-VLRSSKQ-N-(2,4-dinitrophenyl)ethylenediamine (37°C, pH 6.5); Mus musculus [Puzer 2005]
- 0.0046 mM for o-aminobenzoic acid-KLRLSKQ-N-(2,4-dinitrophenyl)ethylenediamine (37°C, pH 6.5); Mus musculus [Puzer 2005]
- 0.0048 mM for o-aminobenzoic acid-HLRSSKQ-N-(2,4-dinitrophenyl)ethylenediamine (37°C, pH 6.5); Mus musculus [Puzer 2005]
- 0.0048 mM for o-aminobenzoic acid-KLRSSKQ-N-(2,4-dinitrophenyl)ethylenediamine (37°C, pH 6.5); Mus musculus [Puzer 2005]
- 0.0048 mM for o-aminobenzoic acid-KLRSSKQ-N-(2,4-dinitrophenyl)ethylenediamine (37°C, pH 6.5, presence of 1 M Na2SO4); Mus musculus [Puzer 2005]
- 0.0048 mM for o-aminobenzoic acid-KNLRSSKQ-(N-(2,4-dinitrophenyl)ethylenediamine) (37°C, pH 6.5); Mus musculus [Puzer 2005]
- 0.0051 mM for o-aminobenzoic acid-ELRSSKQ-N-(2,4-dinitrophenyl)ethylenediamine (37°C, pH 6.5); Mus musculus [Puzer 2005]
- 0.0053 mM for o-aminobenzoic acid-KLRESKQ-N-(2,4-dinitrophenyl)ethylenediamine (37°C, pH 6.5); Mus musculus [Puzer 2005]
- 0.0055 mM for o-aminobenzoic acid-KVRSSKQ-N-(2,4-dinitrophenyl)ethylenediamine (37°C, pH 6.5); Mus musculus [Puzer 2005]
- 0.0058 mM for o-aminobenzoic acid-KLRGSKQ-N-(2,4-dinitrophenyl)ethylenediamine (37°C, pH 6.5); Mus musculus [Puzer 2005]
- 0.0069 mM for o-aminobenzoic acid-KIRSSKQ-N-(2,4-dinitrophenyl)ethylenediamine (37°C, pH 6.5); Mus musculus [Puzer 2005]
- 0.0079 mM for o-aminobenzoic acid-KLRFSKQ-N-(2,4-dinitrophenyl)ethylenediamine (37°C, pH 6.5); Mus musculus [Puzer 2005]
- 0.0084 mM for o-aminobenzoic acid-KLRQSKQ-N-(2,4-dinitrophenyl)ethylenediamine (37°C, pH 6.5); Mus musculus [Puzer 2005]
- 0.0084 mM for o-aminobenzoic acid-KMRSSKQ-N-(2,4-dinitrophenyl)ethylenediamine (37°C, pH 6.5); Mus musculus [Puzer 2005]
- 0.0085 mM for o-aminobenzoic acid-ILRSSKQ-N-(2,4-dinitrophenyl)ethylenediamine (37°C, pH 6.5); Mus musculus [Puzer 2005]
- 0.0086 mM for o-aminobenzoic acid-NLRSSKQ-N-(2,4-dinitrophenyl)ethylenediamine (37°C, pH 6.5); Mus musculus [Puzer 2005]
- 0.0094 mM for o-aminobenzoic acid-FLRSSKQ-N-(2,4-dinitrophenyl)ethylenediamine (37°C, pH 6.5); Mus musculus [Puzer 2005]
- 0.01 mM for o-aminobenzoic acid-KLRSSKQ-N-(2,4-dinitrophenyl)ethylenediamine (37°C, pH 6.5); Mus musculus [Puzer 2005]
- 0.0107 mM for o-aminobenzoic acid-KLRRSKQ-N-(2,4-dinitrophenyl)ethylenediamine (37°C, pH 6.5); Mus musculus [Puzer 2005]
- 0.013 mM for o-aminobenzoic acid-KLQSSKQ-N-(2,4-dinitrophenyl)ethylenediamine (37°C, pH 6.5); Mus musculus [Puzer 2005]
- 0.013 mM for o-aminobenzoic acid-RLRSSKQ-N-(2,4-dinitrophenyl)ethylenediamine (37°C, pH 6.5); Mus musculus [Puzer 2005]
- 0.0153 mM for o-aminobenzoic acid-KLRHSKQ-N-(2,4-dinitrophenyl)ethylenediamine (37°C, pH 6.5); Mus musculus [Puzer 2005]
- 0.018 mM for o-aminobenzoic acid-KRRSSKQ-N-(2,4-dinitrophenyl)ethylenediamine (37°C, pH 6.5); Mus musculus [Puzer 2005]
- 0.018 mM for o-aminobenzoic acid-LLRSSKQ-N-(2,4-dinitrophenyl)ethylenediamine (37°C, pH 6.5); Mus musculus [Puzer 2005]
- 0.0184 mM for o-aminobenzoic acid-KARSSKQ-N-(2,4-dinitrophenyl)ethylenediamine (37°C, pH 6.5); Mus musculus [Puzer 2005]
- 0.02 mM for o-aminobenzoic acid-ALRSSKQ-N-(2,4-dinitrophenyl)ethylenediamine (37°C, pH 6.5); Mus musculus [Puzer 2005]
- 0.0201 mM for o-aminobenzoic acid-KQRSSKQ-N-(2,4-dinitrophenyl)ethylenediamine (37°C, pH 6.5); Mus musculus [Puzer 2005]
- 0.0202 mM for o-aminobenzoic acid-KLRNSKQ-N-(2,4-dinitrophenyl)ethylenediamine (37°C, pH 6.5); Mus musculus [Puzer 2005]
- 0.0243 mM for o-aminobenzoic acid-KTRSSKQ-N-(2,4-dinitrophenyl)ethylenediamine (37°C, pH 6.5); Mus musculus [Puzer 2005]
- 0.15 mM for o-aminobenzoic acid-EIFVFKQ-N-(2,4-dinitrophenyl)ethylenediamine (37°C, pH 6.5, presence of 1 M Na2SO4); Mus musculus [Puzer 2005]
- 0.2 mM for o-aminobenzoic acid-EIFVFKQ-N-(2,4-dinitrophenyl)ethylenediamine (37°C, pH 6.5); Mus musculus [Puzer 2005]
- 0.5 mM for o-aminobenzoic acid-EIFVFKQ-N-(2,4-dinitrophenyl)ethylenediamine (37°C, pH 6.5, presence of 2.5 M Na2SO4); Mus musculus [Puzer 2005]

kcat:
- 0.001 s-1 for o-aminobenzoic acid-KRRSSKQ-N-(2,4-dinitrophenyl)ethylenediamine (37°C, pH 6.5); Mus musculus [Puzer 2005]
- 0.0014 s-1 for o-aminobenzoic acid-KLRSSKQ-N-(2,4-dinitrophenyl)ethylenediamine (37°C, pH 6.5, presence of 2.5 M Na2SO4); Mus musculus [Puzer 2005]
- 0.0016 s-1 for o-aminobenzoic acid-KLRSSKQ-N-(2,4-dinitrophenyl)ethylenediamine (37°C, pH 6.5, presence of 1 M Na2SO4); Mus musculus [Puzer 2005]
- 0.004 s-1 for o-aminobenzoic acid-EIFVFKQ-N-(2,4-dinitrophenyl)ethylenediamine (37°C, pH 6.5, presence of 2.5 M Na2SO4); Mus musculus [Puzer 2005]
- 0.004 s-1 for o-aminobenzoic acid-KFRSSKQ-N-(2,4-dinitrophenyl)ethylenediamine (37°C, pH 6.5); Mus musculus [Puzer 2005]
- 0.004 s-1 for o-aminobenzoic acid-KLRSSKQ-N-(2,4-dinitrophenyl)ethylenediamine (37°C, pH 6.5); Mus musculus [Puzer 2005]
- 0.005 s-1 for o-aminobenzoic acid-EIFVFKQ-N-(2,4-dinitrophenyl)ethylenediamine (37°C, pH 6.5, presence of 1 M Na2SO4); Mus musculus [Puzer 2005]
- 0.005 s-1 for o-aminobenzoic acid-KYRSSKQ-N-(2,4-dinitrophenyl)ethylenediamine (37°C, pH 6.5); Mus musculus [Puzer 2005]
- 0.006 s-1 for o-aminobenzoic acid-EIFVFKQ-N-(2,4-dinitrophenyl)ethylenediamine (37°C, pH 6.5); Mus musculus [Puzer 2005]
- 0.006 s-1 for o-aminobenzoic acid-KLQSSKQ-N-(2,4-dinitrophenyl)ethylenediamine (37°C, pH 6.5); Mus musculus [Puzer 2005]
- 0.006 s-1 for o-aminobenzoic acid-KQRSSKQ-N-(2,4-dinitrophenyl)ethylenediamine (37°C, pH 6.5); Mus musculus [Puzer 2005]
- 0.007 s-1 for o-aminobenzoic acid-KLRGSKQ-N-(2,4-dinitrophenyl)ethylenediamine (37°C, pH 6.5); Mus musculus [Puzer 2005]
- 0.007 s-1 for o-aminobenzoic acid-KLTSSKQ-N-(2,4-dinitrophenyl)ethylenediamine (37°C, pH 6.5); Mus musculus [Puzer 2005]
- 0.008 s-1 for o-aminobenzoic acid-KARSSKQ-N-(2,4-dinitrophenyl)ethylenediamine (37°C, pH 6.5); Mus musculus [Puzer 2005]
- 0.009 s-1 for o-aminobenzoic acid-KLASSKQ-N-(2,4-dinitrophenyl)ethylenediamine (37°C, pH 6.5); Mus musculus [Puzer 2005]
- 0.009 s-1 for o-aminobenzoic acid-KLRHSKQ-N-(2,4-dinitrophenyl)ethylenediamine (37°C, pH 6.5); Mus musculus [Puzer 2005]
- 0.009 s-1 for o-aminobenzoic acid-KLRVSKQ-N-(2,4-dinitrophenyl)ethylenediamine (37°C, pH 6.5); Mus musculus [Puzer 2005]
- 0.01 s-1 for o-aminobenzoic acid-KLRFSKQ-N-(2,4-dinitrophenyl)ethylenediamine (37°C, pH 6.5); Mus musculus [Puzer 2005]
- 0.012 s-1 for o-aminobenzoic acid-KLLSSKQ-N-(2,4-dinitrophenyl)ethylenediamine (37°C, pH 6.5); Mus musculus [Puzer 2005]
- 0.012 s-1 for o-aminobenzoic acid-NLRSSKQ-N-(2,4-dinitrophenyl)ethylenediamine (37°C, pH 6.5); Mus musculus [Puzer 2005]
- 0.013 s-1 for o-aminobenzoic acid-HLRSSKQ-N-(2,4-dinitrophenyl)ethylenediamine (37°C, pH 6.5); Mus musculus [Puzer 2005]
- 0.013 s-1 for o-aminobenzoic acid-KLMSSKQ-N-(2,4-dinitrophenyl)ethylenediamine (37°C, pH 6.5); Mus musculus [Puzer 2005]
- 0.013 s-1 for o-aminobenzoic acid-KTRSSKQ-N-(2,4-dinitrophenyl)ethylenediamine (37°C, pH 6.5); Mus musculus [Puzer 2005]
- 0.013 s-1 for o-aminobenzoic acid-VLRSSKQ-N-(2,4-dinitrophenyl)ethylenediamine (37°C, pH 6.5); Mus musculus [Puzer 2005]
- 0.014 s-1 for o-aminobenzoic acid-KLRESKQ-N-(2,4-dinitrophenyl)ethylenediamine (37°C, pH 6.5); Mus musculus [Puzer 2005]
- 0.015 s-1 for o-aminobenzoic acid-KLYSSKQ-N-(2,4-dinitrophenyl)ethylenediamine (37°C, pH 6.5); Mus musculus [Puzer 2005]
- 0.016 s-1 for o-aminobenzoic acid-ILRSSKQ-N-(2,4-dinitrophenyl)ethylenediamine (37°C, pH 6.5); Mus musculus [Puzer 2005]
- 0.016 s-1 for o-aminobenzoic acid-KLFSSKQ-N-(2,4-dinitrophenyl)ethylenediamine (37°C, pH 6.5); Mus musculus [Puzer 2005]
- 0.016 s-1 for o-aminobenzoic acid-KLRSSKQ-N-(2,4-dinitrophenyl)ethylenediamine (37°C, pH 6.5); Mus musculus [Puzer 2005]
- 0.016 s-1 for o-aminobenzoic acid-KNLRSSKQ-N-(2,4-dinitrophenyl)ethylenediamine (37°C, pH 6.5); Mus musculus [Puzer 2005]
- 0.017 s-1 for o-aminobenzoic acid-KVRSSKQ-N-(2,4-dinitrophenyl)ethylenediamine (37°C, pH 6.5); Mus musculus [Puzer 2005]
- 0.018 s-1 for o-aminobenzoic acid-KLRLSKQ-N-(2,4-dinitrophenyl)ethylenediamine (37°C, pH 6.5); Mus musculus [Puzer 2005]
- 0.018 s-1 for o-aminobenzoic acid-KLRRSKQ-N-(2,4-dinitrophenyl)ethylenediamine (37°C, pH 6.5); Mus musculus [Puzer 2005]
- 0.02 s-1 for o-aminobenzoic acid-KLKSSKQ-N-(2,4-dinitrophenyl)ethylenediamine (37°C, pH 6.5); Mus musculus [Puzer 2005]
- 0.02 s-1 for o-aminobenzoic acid-KMRSSKQ-N-(2,4-dinitrophenyl)ethylenediamine (37°C, pH 6.5); Mus musculus [Puzer 2005]
- 0.021 s-1 for o-aminobenzoic acid-ELRSSKQ-N-(2,4-dinitrophenyl)ethylenediamine (37°C, pH 6.5); Mus musculus [Puzer 2005]
- 0.023 s-1 for o-aminobenzoic acid-RLRSSKQ-N-(2,4-dinitrophenyl)ethylenediamine (37°C, pH 6.5); Mus musculus [Puzer 2005]
- 0.024 s-1 for o-aminobenzoic acid-FLRSSKQ-N-(2,4-dinitrophenyl)ethylenediamine (37°C, pH 6.5); Mus musculus [Puzer 2005]
- 0.029 s-1 for o-aminobenzoic acid-KLRQSKQ-N-(2,4-dinitrophenyl)ethylenediamine (37°C, pH 6.5); Mus musculus [Puzer 2005]
- 0.029 s-1 for o-aminobenzoic acid-LLRSSKQ-N-(2,4-dinitrophenyl)ethylenediamine (37°C, pH 6.5); Mus musculus [Puzer 2005]
- 0.035 s-1 for o-aminobenzoic acid-ALRSSKQ-N-(2,4-dinitrophenyl)ethylenediamine (37°C, pH 6.5); Mus musculus [Puzer 2005]
- 0.044 s-1 for o-aminobenzoic acid-KLRNSKQ-N-(2,4-dinitrophenyl)ethylenediamine (37°C, pH 6.5); Mus musculus [Puzer 2005]
- 0.05 s-1 for o-aminobenzoic acid-KIRSSKQ-N-(2,4-dinitrophenyl)ethylenediamine (37°C, pH 6.5); Mus musculus [Puzer 2005]

Localisation:
- endosome (cathepsin P co-localizes with cathepsin B and may function in an endosomal-lysosomal compartment); Rattus norvegicus [Hassanein 2007]
- lysosome (cathepsin P co-localizes with cathepsin B and may function in an endosomal-lysosomal compartment); Rattus norvegicus [Hassanein 2007]

Source tissue:
- no expression in heart, kidney, liver, lung or spleen; Mus musculus [Sol-Church 2000]
- placenta; Rattus norvegicus [Hassanein 2007]
- placenta (increased expression of cathepsin P late in gestation); Mus musculus [Sol-Church 2000]
- Rcho-1 cell (Cathepsin P expression is induced during differentiation of Rcho-1 cells into a trophoblast giant cell phenotype); Rattus norvegicus [Hassanein 2007]
- yolk sac (low level of expression in visceral yolk sac); Mus musculus [Sol-Church 2000]

Post-translational modification:
- glycoprotein (treatment of recombinant protein with PNGase F results in a single protein band of 29000 Da in SDS-PAGE for the zymogen and of 22000 Da for the autoactivated protein); Mus musculus [Mason 2004]
- proteolytic modification (the inactive zymogen can be activated by proteinase K, chymotrypsin or pancreatic elastase at neutral pH. Cathepsin P can be autoactivated at neutral pH, but not at acidic pH); Mus musculus [Mason 2004]

Subunits:
- x * 31000, x * 35000, x * 38000, SDS-PAGE of recombinant zymogen, x * 24000, x * 27000, SDS-PAGE of mature protein; Mus musculus [Mason 2004]

Molecular weight:
- 24000 Da (x * 31000, x * 35000, x * 38000, SDS-PAGE of recombinant zymogen, x * 24000, x * 27000, SDS-PAGE of mature protein); Mus musculus [Mason 2004]
- 27000 Da (x * 31000, x * 35000, x * 38000, SDS-PAGE of recombinant zymogen, x * 24000, x * 27000, SDS-PAGE of mature protein); Mus musculus [Mason 2004]
- 31000 Da (x * 31000, x * 35000, x * 38000, SDS-PAGE of recombinant zymogen, x * 24000, x * 27000, SDS-PAGE of mature protein); Mus musculus [Mason 2004]
- 35000 Da (x * 31000, x * 35000, x * 38000, SDS-PAGE of recombinant zymogen, x * 24000, x * 27000, SDS-PAGE of mature protein); Mus musculus [Mason 2004]
- 38000 Da (x * 31000, x * 35000, x * 38000, SDS-PAGE of recombinant zymogen, x * 24000, x * 27000, SDS-PAGE of mature protein); Mus musculus [Mason 2004]

pH optimum:
- 6.5-7.5 (substrates azocasein and transferrin); Mus musculus [Mason 2004]
- 7 (substrate 7-(methoxycoumarin-4-yl)acetyl-Pro-Leu-Gly-Leu-Dnp(Dpa)-Ala-Arg-NH2); Mus musculus [Mason 2004]

pH range:
- 5 (little activity below); Mus musculus [Mason 2004]

Temperature optimum:
- 45 °C; Mus musculus [Puzer 2005]

Cloning:
- expression in Pichia pastoris; Mus musculus [Puzer 2005, Mason 2004, Hassanein 2009]

References:
[Puzer 2005] Puzer, L.; Barros, N.M.; Oliveira, V.; Juliano, M.A.; Lu, G.; Hassanein, M.; Juliano, L.; Mason, R.W.; Carmona, A.K. Defining the substrate specificity of mouse cathepsin P (2005), Arch. Biochem. Biophys., 435, 190-196.
[Sol-Church 2000] Sol-Church, K.; Frenck, J.; Mason, R.W. Cathepsin Q, a novel lysosomal cysteine protease highly expressed in placenta (2000), Biochem. Biophys. Res. Commun., 267, 791-795.
[Mason 2004] Mason, R.W.; Bergman, C.A.; Lu, G.; Frenck Holbrook, J.; Sol-Church, K. Expression and characterization of cathepsin P (2004), Biochem. J., 378, 657-663.
[Hassanein 2009] Hassanein, M.; Bojja, A.S.; Glazewski, L.; Lu, G.; Mason, R.W. Protein processing by the placental protease, cathepsin P (2009), Mol. Hum. Reprod., 15, 433-442.
[Hassanein 2007] Hassanein, M.; Korant, B.D.; Lu, G.; Mason, R.W. Expression of cathepsin P mRNA, protein and activity in the rat choriocarcinoma cell line, Rcho-1, during giant cell transformation (2007), Placenta, 28, 912-919.